Relations of Homo sapiens 2'-deoxyinosine 5'-phosphate(2-) in Recon X, through Pathway Commons
Pathway Commons derived these pairs by rule from the database's reactions. Any PMIDs belong to those reactions, and may not test the pair.

2'-deoxyinosine 5'-phosphate(2-) is produced from dITP(4-) [PMID 11278832, 20081199].
2'-deoxyinosine 5'-phosphate(2-) is used to produce 2'-deoxyinosine [PMID 2157703, 2344353, 2848805, 10364222, 10681516, 10766785 and 5 more].